# Carnitine synthesis and transport

Organism: Mus musculus
Source: MitoCarta3.0 (Rath et al. 2021, PMID:33174596)

Members (6):
- Slc25a20 (solute carrier family 25 (mitochondrial carnitine/acylcarnitine translocase), member 20): (inner membrane)
- Cpt1c (carnitine palmitoyltransferase 1c): (outer membrane)
- Cpt1a (carnitine palmitoyltransferase 1a, liver): (outer membrane)
- Cpt2 (carnitine palmitoyltransferase 2): (inner membrane)
- Cpt1b (carnitine palmitoyltransferase 1b, muscle): (outer membrane)
- Tmlhe (trimethyllysine hydroxylase, epsilon): (matrix)

Parent terms: is a Metals and cofactors
